L-phenylalanine degradation II (anaerobic) (MetaCyc pathway; reactions matched in BKMS-react)

- aspartate transaminase (EC 2.6.1.1) [Homo sapiens GOT1L1, GOT1, GOT2; Mus musculus Got1l1, Got1, Got2; Saccharomyces cerevisiae S288C AAT2, AAT1; Escherichia coli K-12 aspC; Arabidopsis thaliana ASP1, ASP2, ASP3, ASP4, ASP5, PAT; Bacillus subtilis subsp. subtilis str. 168 aspB, yhdR]; diiodotyrosine transaminase (EC 2.6.1.24); tryptophan transaminase (EC 2.6.1.27) [Arabidopsis thaliana ISS1, TAA1, TAR1, TAR2]; 2-aminoadipate transaminase (EC 2.6.1.39) [Homo sapiens AADAT; Mus musculus Aadat; Saccharomyces cerevisiae S288C ARO8]; branched-chain-amino-acid transaminase (EC 2.6.1.42) [Homo sapiens BCAT1, BCAT2; Mus musculus Bcat1, Bcat2; Saccharomyces cerevisiae S288C BAT1, BAT2; Escherichia coli K-12 ilvE; Arabidopsis thaliana BCAT1, BCAT2, BCAT3, BCAT5, BCAT6; Bacillus subtilis subsp. subtilis str. 168 ilvE, ilvK]; tyrosine transaminase (EC 2.6.1.5) [Homo sapiens TAT; Mus musculus Tat; Arabidopsis thaliana ISS1, TAT]; aromatic-amino-acid transaminase (EC 2.6.1.57) [Saccharomyces cerevisiae S288C ARO8, ARO9; Escherichia coli K-12 tyrB]; aromatic-amino-acid-glyoxylate transaminase (EC 2.6.1.60); glutamine-phenylpyruvate transaminase (EC 2.6.1.64) [Homo sapiens KYAT1; Mus musculus Kyat1]; kynurenine-oxoglutarate transaminase (EC 2.6.1.7) [Homo sapiens AADAT, GOT2, KYAT1, KYAT3; Mus musculus Aadat, Got2, Kyat1, Kyat3; Saccharomyces cerevisiae S288C ARO9, BNA3]; aspartate-phenylpyruvate transaminase (EC 2.6.1.70); glutamate-prephenate aminotransferase (EC 2.6.1.79) [Arabidopsis thaliana PAT]; histidinol-phosphate transaminase (EC 2.6.1.9) [Saccharomyces cerevisiae S288C HIS5; Escherichia coli K-12 hisC; Arabidopsis thaliana HISN6A, HISN6B; Bacillus subtilis subsp. subtilis str. 168 hisC]; 2-aminobutyrate-2-oxoglutarate transaminase (EC 2.6.1.B23): L-phenylalanine + 2-oxoglutarate = phenylpyruvate + L-glutamate
   note: Evidence suggests that in mammals mitochondrial aspartate aminotransferase (EC 2.6.1.1) catalyzes this reaction in the degradation of |FRAME: PHE| |CITS: [4623131] [16640556] [17442055]|.; natural substrates
   ids: KEGG R00694; MetaCyc RXN-10814; SABIO-RK 1074; BRENDA BS353519
-  (EC 4.1.1); pyruvate decarboxylase (EC 4.1.1.1) [Arabidopsis thaliana PDC1, PDC2, PDC3, PDC4]; phenylpyruvate decarboxylase (EC 4.1.1.43) [Saccharomyces cerevisiae S288C ARO10, PDC1, PDC5, PDC6]; benzoylformate decarboxylase (EC 4.1.1.7); branched-chain-2-oxoacid decarboxylase (EC 4.1.1.72) [Saccharomyces cerevisiae S288C ARO10, PDC1, PDC5, PDC6, THI3]; indolepyruvate decarboxylase (EC 4.1.1.74) [Saccharomyces cerevisiae S288C ARO10, PDC1, PDC5, PDC6]: phenylpyruvate = phenylacetaldehyde + CO2
   note: natural substrates
   ids: KEGG R01377; MetaCyc PHENYLPYRUVATE-DECARBOXYLASE-RXN; BRENDA BR303
- aminobutyraldehyde dehydrogenase (EC 1.2.1.19) [Homo sapiens ALDH1A1, ALDH9A1, ALDH2; Mus musculus Aldh1a1, Aldh9a1, Aldh2; Escherichia coli K-12 patD, puuC; Arabidopsis thaliana ALDH10A8, ALDH10A9]; aldehyde dehydrogenase (NAD+) (EC 1.2.1.3) [Homo sapiens ALDH1A1, ALDH1B1, ALDH3A2, ALDH3B2, ALDH7A1, ALDH9A1, ALDH2; Mus musculus Aldh1a1, Aldh1a7, Aldh1b1, Aldh3a2, Aldh3b2, Aldh3b3, Aldh7a1, Aldh9a1, Aldh2; Saccharomyces cerevisiae S288C ALD2, ALD3, HFD1; Arabidopsis thaliana ALDH22A1, ALDH2B4, ALDH2B7, ALDH2C4, ALDH3F1, ALDH3H1, ALDH3I1, ALDH7B4; Bacillus subtilis subsp. subtilis str. 168 ywdH, aldX, dhaS, aldY]; phenylacetaldehyde dehydrogenase (EC 1.2.1.39) [Escherichia coli K-12 feaB]; aldehyde dehydrogenase [NAD(P)+] (EC 1.2.1.5) [Homo sapiens ALDH3A1, ALDH3B1; Mus musculus Aldh3a1, Aldh3b1; Saccharomyces cerevisiae S288C ALD4]; betaine-aldehyde dehydrogenase (EC 1.2.1.8) [Homo sapiens ALDH7A1; Mus musculus Aldh7a1; Escherichia coli K-12 betA, betB; Arabidopsis thaliana ALDH10A8, ALDH10A9; Bacillus subtilis subsp. subtilis str. 168 gbsA]; aldehyde ferredoxin oxidoreductase (EC 1.2.7.5): phenylacetaldehyde + NAD+ + H2O = phenylacetate + NADH + H+
   note: NADP+ (see R02537); natural substrates
   ids: KEGG R02536; MetaCyc PHENDEHYD-RXN; SABIO-RK 2456; BRENDA BR36781,BS374293
Gene names in square brackets are Swiss-Prot proteins with that EC number.